CDK5 regulatory subunit-associated protein 1-like 1 (gene CDKAL1, UniProt Q5VV42, HMDBP09010, locus 6p22.3)

Organism: Homo sapiens
EC: 2.8.4.5
Location: Membrane; Single-pass membrane protein (Potential)
General function: Involved in catalytic activity
Domains: Radical_SAM (PF04055), TRAM (PF01938), UPF0004 (PF00919)

Associated metabolites:
S-Adenosylmethionine

Gene Ontology:
Function: metal cluster binding; iron-sulfur cluster binding; 4 iron, 4 sulfur cluster binding; catalytic activity; binding
Process: macromolecule metabolic process; cellular macromolecule metabolic process; rna metabolic process; metabolic process; rna modification

References:
PMID 14574404, PMID 14702039, PMID 15489334, PMID 18669648